MNXR114104: L-rhamnose:NADP+ 1-oxidoreductase

Reaction: L-rhamnopyranose (MNXM1364300) + NADP(+) (MNXM5) = L-rhamnono-1,4-lactone (MNXM1929) + H(+) (MNXM1) + NADPH (MNXM738702)
Mass and charge balanced.
EC numbers: 1.1.1.377 (L-rhamnose 1-dehydrogenase (NADP(+))); 1.1.1.378 (L-rhamnose 1-dehydrogenase [NAD(P)(+)])

The same reaction in each source database:
- KEGG R10788 (L-rhamnose:NADP+ 1-oxidoreductase): L-Rhamnose + NADP+ <=> L-Rhamnono-1,4-lactone + NADPH + H+
